Mechanisms underlying molecularly targeted therapeutics-induced cardiac toxicity
Cancer Therapy-Induced Cardiac Toxicity in Early Breast Cancer: Addressing the Unresolved Issues. Michel G. Khouri, et al. Circulation. ;126(23):2749-2763. PMC3667651, F3

Mechanisms underlying molecularly targeted therapeutics-induced cardiac toxicity. Inhibition of Nrg1/ErbB receptors with HER2-directed therapies impacts numerous signaling pathways resulting in 1) suppression of myofilament protein synthesis via the PI3K-Akt pathway, 2) suppression of protein hypertrophy via the MAPK pathway, 3) suppression of cell survival via Src/Fak pathway, 4) upregulation of protein degradation via FOXO signaling. Fak indicates focal adhesion kinase; MAPK, mitogen-activated protein kinase; NO, nitric oxide; Nrg1, neuregulin-1β; PI3K, phosphatidylinositol 3-kinase.

Text mining of the figure suggests these Homo sapiens genes: NRG1, PDK1, SRC
